tmem184a (ZFIN:ZDB-GENE-040426-2925)
Organism: Danio rerio
Type: Gene Ontology causal activity model

Annotated activities:
- tmem184a acts causally upstream of or within regulation of angiogenesis [mutant phenotype: PMID 28936181]